SULT1A1 (Homo sapiens): relations recorded in HumanCyc
Pathway Commons derived these pairs by rule from the database's reactions. Any PMIDs belong to those reactions, and may not test the pair.

SULT1A1 catalyses a step that follows the step catalysed by PAPSS1 [PMID 6950087, 8126143, 8697101, 9034160, 9463486, 9566739 and 14 more]; PAPSS2 [PMID 6950087, 8126143, 8697101, 9034160, 9463486, 9566739 and 14 more].
SULT1A1 catalyses a step that precedes the step catalysed by BPNT1 [PMID 6950087, 8126143, 8697101, 9034160, 9463486, 9566739 and 12 more]; BPNT2 [PMID 11739018, 21549350].